MNXR180213: TR_met1132_c_v

Reaction: sucrose 6(F)-phosphate (MNXM725918) [side 1] = sucrose 6(F)-phosphate (MNXM725918) [side 2]
Mass and charge balanced. Transport between compartments.

The same reaction in each source database:
- ModelSEED rxn32764 (TR_met1132_c_v): 6-Phosphosucrose [inside] = 6-Phosphosucrose [outside]
- ModelSEED rxn32768 (TR_met1132_c_p): 6-Phosphosucrose [inside] = 6-Phosphosucrose [outside]
